Automatic matches of the figure's words to Homo sapiens gene names (unchecked): ATM, MDM2, XIST, HDAC1, BAX

Caption: Molecular mechanisms of p21 and miR-16 through the miR-449a in response to DNA damage in NSCLC. DNA double-strand break (DSB) can be caused by the radiomimetic chemicals or reactive oxygen species (ROS) or radiation, which triggers autophosphorylation of ATM at serine 1981 by initiating its kinase activity []. Downstream phosphorylation on the ATM pathway drives the activation of p53 in response to DNA damage. ATM directly induces Mdm2 phosphorylation, thereby reducing the activity of Mdm2 and resulting in strong induction of p53. Activated p53 induces Mdm2 which inhibits p53 by ubiquitination []. Within the model, based on the different phosphorylation events that p53 controls, it is described by two variables: p53-A and p53-K. p53-A represents p53 phosphorylated at serine 15 and serine 20 that induce p21 expression for the cell cycle arrest or senescence, whereas p53-K specifies further phosphorylation at serine 46 that modulates Bax and/or PUMA expression for the apoptosis (see [] for more information on p53-A/p53-K function). Activated ATM/p53 can induce miR-34a [,] and miR-16 [,] expression in DNA damage response. On the other hand, miR-449a induced through the DNA damage as suggested by Mao et al. []. HDAC1, lncRNA XIST and C-Myc are well-known inhibitors of p21 [,,] and miR-16 [,,]. Interestingly, HDAC1, lncRNA XIST, and C-Myc are directly targeted by the miR-449a [,,] and miR-34a [,,]. Consequently, miR-449a can regulate p21 expression and miR-16 activity through the suppression of HDAC1, lncRNA XIST, and C-Myc. Once p21 expression and/or miR-16 is activated, it can trigger senescence and/or apoptosis in NSCLC at the G1/S checkpoint. Arrowhead edge represents activation. Whereas, a hammer-head edge represents suppression, respectively. Detailed molecular mechanism of DNA damage of the model see our previous publish study [] and also the latest reviewed article by Huang et al. [].
Paper: A Boolean Model of the Proliferative Role of the lncRNA XIST in Non-Small Cell Lung Cancer Cells. Shantanu Gupta, et al. Biology (Basel). 2022 Apr;11(4):480. PMC9024590, F3
Pathway figure: Boolean Model of the Proliferative Role of the lncRNA XIST in Non-Small Cell Lung Cancer Cells
